superpathway of guanosine nucleotides de novo biosynthesis II (MetaCyc pathway)

9 reactions in ModelSEED biochemistry, ordered through shared intermediates.

1. ATP + GDP <=> ADP + GTP
  ATP:GDP phosphotransferase, rxn00237; EC 2.7.4.6; dG'0 -0.0 +/- 0.0 kcal/mol (openTECR)
2. GTP + 2 H+ + Reduced-flavodoxins <=> H2O + dGTP + Oxidized-flavodoxins
  RXN0-746.c, rxn26474
3. ATP + dGDP <=> ADP + dGTP
  ATP:dGDP phosphotransferase, rxn01353; EC 2.7.4.6; dG'0 -0.3 +/- 1.5 kcal/mol (dGPredictor)
4. H2O + NAD + IMP <=> NADH + H+ + XMP
  IMP:NAD+ oxidoreductase, rxn00834; EC 1.1.1.205
5. H2O + ATP + L-Glutamine + XMP => PPi + AMP + L-Glutamate + 2 H+ + GMP
  Xanthosine-5'-phosphate:L-glutamine amido-ligase (AMP-forming), rxn00917; EC 6.3.5.2
6. ATP + GMP <=> ADP + GDP
  ATP:GMP phosphotransferase, rxn00239; EC 2.7.4.8; dG'0 -0.6 +/- 0.7 kcal/mol (openTECR)
7. GDP + Reduced-NrdH-Proteins <=> H2O + dGDP + Oxidized-NrdH-Proteins
  RXN0-748.c, rxn26476; EC 1.17.4.-
8. H2O + dGDP + Ox-Thioredoxin <=> GDP + Red-Thioredoxin
  GDPREDUCT-RXN.c, rxn19771; EC 1.17.4.1
9. H2O + CO2 => GTP + Formate + H+
  unnamed reaction, rxn42885; EC 1.1.98.6

Classes: Purine Nucleotide De Novo Biosynthesis; Purine Nucleotide Biosynthesis; Nucleoside and Nucleotide Biosynthesis

Contained in: superpathway of purine nucleotides de novo biosynthesis II; superpathway of histidine, purine, and pyrimidine biosynthesis

Contains: guanosine deoxyribonucleotides de novo biosynthesis I; guanosine deoxyribonucleotides de novo biosynthesis II; guanosine ribonucleotides de novo biosynthesis; superpathway of guanosine nucleotides de novo biosynthesis I